Cytokinins-O-glucoside biosynthesis

Organism: Oryza sativa
Source: Plant Reactome R-OSA-1119473; GO: cytokinin biosynthetic process (GO:0009691)

cytokinins-O-glucoside biosynthesis: Conjugation inactivates the cytokinin. O-glucosylation is reversible
Developed by Gramene.org

Part of: Hormone signaling, transport, and metabolism

Steps (the source gives no order):

Step 1: trans-zeatin+UDP-D-glucose->trans-zeatin-O-glucoside+UDP
Equation: trans-zeatin + UDP-Glc -> trans-zeatin-O-glucoside + UDP
Compartment: cytosol
Catalysed by: Trans-zeatin O-beta-D-glucosyltransferase, trans-zeatin O-beta-D-glucosyltransferase activity (EC 2.4.1.203)
Trans-zeatin is converted into trans-zeatin-O-glucoside by enzymatic activity of trans-zeatin O-beta-D-glucosyltransferase.
Where:
  UDP-Glc = UDP-alpha-D-glucose(2-)
  Trans-zeatin O-beta-D-glucosyltransferase = any of UDP-glucoronosyl and UDP-glucosyl transferase (LOC_OS02G11640.1) (Os02g0206700), UDP-glucoronosyl and UDP-glucosyl transferase domain containing protein (LOC_OS07G13660.1), UDP-glucoronosyl and UDP-glucosyl transferase domain containing protein (LOC_OS07G13770.1) (Os07g0241500), cytokinin-N-glucosyltransferase (LOC_OS07G13800.1), cytokinin-N-glucosyltransferase 1 (LOC_OS03G60960.1), cytokinin-N-glucosyltransferase 1 (LOC_OS07G13634.1) (Os07g0240600), cytokinin-N-glucosyltransferase 1 (LOC_OS07G13810.1) (Os07g0241800), cytokinin-N-glucosyltransferase 1 (LOC_OS07G13940.1), cytokinin-N-glucosyltransferase 1 (LOC_OS11G25454.1) (Os11g0441500), cytokinin-O-glucosyltransferase 2 (LOC_OS02G28900.1) (Os02g0490500), cytokinin-O-glucosyltransferase 2 (LOC_OS02G36830.1), cytokinin-O-glucosyltransferase 2 (LOC_OS02G36840.1) (Os02g0578300), cytokinin-O-glucosyltransferase 2 (LOC_OS02G51930.1) (LOC4330775), cytokinin-O-glucosyltransferase 2 (LOC_OS04G25370.1) (Os04g0319700), cytokinin-O-glucosyltransferase 2 (LOC_OS04G25380.1), cytokinin-O-glucosyltransferase 2 (LOC_OS04G25440.1), cytokinin-O-glucosyltransferase 2 (LOC_OS04G25490.1), cytokinin-O-glucosyltransferase 2 (LOC_OS04G25800.1) (Os04g0324100), cytokinin-O-glucosyltransferase 2 (LOC_OS04G25970.1) (Os04g0326100), cytokinin-O-glucosyltransferase 2 (LOC_OS04G25980.1), cytokinin-O-glucosyltransferase 2 (LOC_OS04G37820.1) (Os04g0451200), cytokinin-O-glucosyltransferase 2 (LOC_OS08G31200.1), cytokinin-O-glucosyltransferase 3 (LOC_OS02G11130.1), cytokinin-O-glucosyltransferase 3 (LOC_OS02G11700.1), cytokinin-O-glucosyltransferase 3 (LOC_OS03G24430.1) (Os03g0358800), flavonol-3-O-glycoside-7-O-glucosyltransferase 1 (LOC_OS01G08090.1), flavonol-3-O-glycoside-7-O-glucosyltransferase 1 (LOC_OS01G08100.1), flavonol-3-O-glycoside-7-O-glucosyltransferase 1 (LOC_OS01G08110.1) (Os01g0176200), flavonol-3-O-glycoside-7-O-glucosyltransferase 1 (LOC_OS02G11110.1) (Os02g0206100)

Step 2: dihydrozeatin+UDP-D-glucose->dihydrozeatin-O-glucoside+UDP
Equation: dihydrozeatin + UDP-Glc -> dihydrozeatin-O-glucoside + UDP
Compartment: cytosol
Catalysed by: glycosyl transferase, glycosyltransferase activity (EC 2.4)
Dihydrozeatin is converted into dihydrozeatin-O-glucoside by enzymatic ativity of glycosyl transferase.
Where:
  glycosyl transferase = any of UDP-glucoronosyl and UDP-glucosyl transferase (LOC_OS02G11640.1) (Os02g0206700), UDP-glucoronosyl and UDP-glucosyl transferase domain containing protein (LOC_OS07G13660.1), UDP-glucoronosyl and UDP-glucosyl transferase domain containing protein (LOC_OS07G13770.1) (Os07g0241500), cytokinin-N-glucosyltransferase (LOC_OS07G13800.1), cytokinin-N-glucosyltransferase 1 (LOC_OS03G60960.1), cytokinin-N-glucosyltransferase 1 (LOC_OS07G13634.1) (Os07g0240600), cytokinin-N-glucosyltransferase 1 (LOC_OS07G13810.1) (Os07g0241800), cytokinin-N-glucosyltransferase 1 (LOC_OS07G13940.1), cytokinin-N-glucosyltransferase 1 (LOC_OS11G25454.1) (Os11g0441500), cytokinin-O-glucosyltransferase 2 (LOC_OS02G28900.1) (Os02g0490500), cytokinin-O-glucosyltransferase 2 (LOC_OS02G36830.1), cytokinin-O-glucosyltransferase 2 (LOC_OS02G36840.1) (Os02g0578300), cytokinin-O-glucosyltransferase 2 (LOC_OS02G51930.1) (LOC4330775), cytokinin-O-glucosyltransferase 2 (LOC_OS04G25370.1) (Os04g0319700), cytokinin-O-glucosyltransferase 2 (LOC_OS04G25380.1), cytokinin-O-glucosyltransferase 2 (LOC_OS04G25440.1), cytokinin-O-glucosyltransferase 2 (LOC_OS04G25490.1), cytokinin-O-glucosyltransferase 2 (LOC_OS04G25800.1) (Os04g0324100), cytokinin-O-glucosyltransferase 2 (LOC_OS04G25970.1) (Os04g0326100), cytokinin-O-glucosyltransferase 2 (LOC_OS04G25980.1), cytokinin-O-glucosyltransferase 2 (LOC_OS04G37820.1) (Os04g0451200), cytokinin-O-glucosyltransferase 2 (LOC_OS08G31200.1), cytokinin-O-glucosyltransferase 3 (LOC_OS02G11130.1), cytokinin-O-glucosyltransferase 3 (LOC_OS02G11700.1), cytokinin-O-glucosyltransferase 3 (LOC_OS03G24430.1) (Os03g0358800), flavonol-3-O-glycoside-7-O-glucosyltransferase 1 (LOC_OS01G08090.1), flavonol-3-O-glycoside-7-O-glucosyltransferase 1 (LOC_OS01G08100.1), flavonol-3-O-glycoside-7-O-glucosyltransferase 1 (LOC_OS01G08110.1) (Os01g0176200), flavonol-3-O-glycoside-7-O-glucosyltransferase 1 (LOC_OS02G11110.1) (Os02g0206100)

Step 3: cis-zeatin+UDP-D-glucose->cis-zeatin-O-glucoside+UDP
Equation: cis-zeatin + UDP-Glc -> cis-zeatin-O-glucoside + UDP
Compartment: cytosol
Catalysed by: Cis-zeatin O-beta-D-glucosyltransferase, cis-zeatin O-beta-D-glucosyltransferase activity (EC 2.4.1.215)
Cis-zeatin is converted into cis-zeatin-O-glucoside by enzymatic activity of cis-zeatin O-beta-D-glucosyltransferase.
Where:
  Cis-zeatin O-beta-D-glucosyltransferase = any of UDP-glucoronosyl and UDP-glucosyl transferase (LOC_OS02G11640.1) (Os02g0206700), cytokinin-N-glucosyltransferase 1 (LOC_OS03G60960.1), cytokinin-N-glucosyltransferase 1 (LOC_OS11G25454.1) (Os11g0441500), cytokinin-O-glucosyltransferase 2 (LOC_OS02G28900.1) (Os02g0490500), cytokinin-O-glucosyltransferase 2 (LOC_OS02G36830.1), cytokinin-O-glucosyltransferase 2 (LOC_OS02G36840.1) (Os02g0578300), cytokinin-O-glucosyltransferase 2 (LOC_OS02G51930.1) (LOC4330775), cytokinin-O-glucosyltransferase 2 (LOC_OS04G25370.1) (Os04g0319700), cytokinin-O-glucosyltransferase 2 (LOC_OS04G25380.1), cytokinin-O-glucosyltransferase 2 (LOC_OS04G25490.1), cytokinin-O-glucosyltransferase 2 (LOC_OS04G25800.1) (Os04g0324100), cytokinin-O-glucosyltransferase 2 (LOC_OS04G25970.1) (Os04g0326100), cytokinin-O-glucosyltransferase 2 (LOC_OS04G25980.1), cytokinin-O-glucosyltransferase 2 (LOC_OS04G37820.1) (Os04g0451200), cytokinin-O-glucosyltransferase 2 (LOC_OS08G31200.1), cytokinin-O-glucosyltransferase 3 (LOC_OS02G11130.1), cytokinin-O-glucosyltransferase 3 (LOC_OS02G11700.1), cytokinin-O-glucosyltransferase 3 (LOC_OS03G24430.1) (Os03g0358800), flavonol-3-O-glycoside-7-O-glucosyltransferase 1 (LOC_OS01G08090.1), flavonol-3-O-glycoside-7-O-glucosyltransferase 1 (LOC_OS01G08100.1), flavonol-3-O-glycoside-7-O-glucosyltransferase 1 (LOC_OS01G08110.1) (Os01g0176200), flavonol-3-O-glycoside-7-O-glucosyltransferase 1 (LOC_OS02G11110.1) (Os02g0206100)

Step 4: dihydrozeatin-9-N-glucoside+UDP-D-glucose->dihydrozeatin-9-N-glucoside-O-glucoside+UDP
Equation: dihydrozeatin-9-N-glucoside + UDP-Glc -> dihydrozeatin-9-N-glucoside-O-glucoside + UDP
Compartment: cytosol
Catalysed by: glycosyl transferase, glycosyltransferase activity (EC 2.4)
Dihydrozeatin-9-N-glucoside is converted into dihydrozeatin-9-N-glucoside-O-glucoside by enzymatic activity of glycosyl transferase.
Where:
  dihydrozeatin-9-N-glucoside = 9-(alpha-D-glucosyl)dihydrozeatin

Genes (29): LOC4330775, LOC_OS01G08090, LOC_OS01G08100, LOC_OS03G60960, LOC_OS04G25440.1, LOC_OS07G13660, LOC_OS07G13800, LOC_Os02g11130, LOC_Os02g11700, LOC_Os02g36830, LOC_Os04g25380, LOC_Os04g25490, LOC_Os04g25980, LOC_Os07g13940, LOC_Os08g31200, Os01g0176200, Os02g0206100, Os02g0206700, Os02g0490500, Os02g0578300, Os03g0358800, Os04g0319700, Os04g0324100, Os04g0326100, Os04g0451200, Os07g0240600, Os07g0241500, Os07g0241800, Os11g0441500